GINsim logical model, repository Eirinits/psoKC2.0_model: PsoKC_v2 (part 1 of 2)


Species
- TNFRSF1A: levels 0-1; fixed. Tumor necrosis factor receptor superfamily member 1A
- TRAF6: levels 0-1. TNF receptor-associated factor 6
- TAK1: levels 0-1. Mitogen-activated protein kinase kinase kinase 7
- IKBKB: levels 0-1. Inhibitor of nuclear factor kappa-B kinase subunit beta
- IkB: symbol NFKBIA; levels 0-1. NF-kappa-B inhibitor alpha
- NFKBIZ: levels 0-1. [1] NF-kappa-B inhibitor zeta  [2] NFKBIZ has been recently identified as a psoriasis susceptibility locus in a genomewide association study and as a downstream target of IL-17 receptor signaling in human keratinocytes.
- NEMO: symbol IKBKG; levels 0-1. NF-kappa-B essential modulator
- NFKB: levels 0-1. Complex: Nuclear factor NF-kappa-B p105 subunit Transcription factor p65 (RELA)
- TNFAIP3: levels 0-1. Tumor necrosis factor alpha-induced protein 3
- P38: levels 0-1. p38/MAPK14: Mitogen-activated protein kinase 14
- ERK1_2: levels 0-1. ERK1/MAPK3: Mitogen-activated protein kinase 3 ERK2/MAPK1: Mitogen-activated protein kinase 1
- JNK: levels 0-1. JNK/MAPK8: Mitogen-activated protein kinase 8
- MNK1: levels 0-1. MAP kinase-interacting serine/threonine-protein kinase 1
- PIK3R1: levels 0-1. PIK3R1: Phosphatidylinositol 3-kinase regulatory subunit alpha
- PDPK1: levels 0-1. PDPK1: 3-phosphoinositide-dependent protein kinase 1
- Akt1/2: symbol AKT; levels 0-1. AKT1: RAC-alpha serine/threonine-protein kinase AKT2: RAC-beta serine/threonine-protein kinase
- PRKCA: levels 0-1. PRKCA: Protein kinase C alpha type
- AP1: levels 0-1. AP-1 transcription factor complex FOS-JUN
- CREB1: levels 0-1. Cyclic AMP-responsive element-binding protein 1
- PLCG1: levels 0-1. PLCG1: 1-phosphatidylinositol 4,5-bisphosphate phosphodiesterase gamma-1
- PRKACA: levels 0-1. PRKACA: cAMP-dependent protein kinase catalytic subunit alpha
- RIPK1: levels 0-1. Receptor-interacting serine/threonine-protein kinase 1
- TRADD: levels 0-1. Tumor necrosis factor receptor type 1-associated DEATH domain protein
- TRAF2: levels 0-1. TNF receptor-associated factor 2
- FADD: levels 0-1. FAS-associated death domain protein
- CASP8: levels 0-1. Caspase-8
- CFLAR: levels 0-1. CASP8 and FADD-like apoptosis regulator
- IL8: levels 0-1. [1] Interleukin-8  At the same time, calcipotriol normalized the proinflammatory cytokine milieu and decreased interleukin (IL)-17A, IL-17F and IL-8 transcript abundance in lesional psoriatic skin.  PMID: 19623255
- IL6: levels 0-1. [1] TH17 cells require ongoing classic IL-6 receptor signaling to retain transcriptional and functional identity  [2] IL-6 promotes Th2 differentiation and simultaneously inhibits Th1 polarization through two independent molecular mechanisms.
- BAD: levels 0-1. Bcl2-associated agonist of cell death
- BCL2: levels 0-1. [1] Apoptosis regulator Bcl-2  [2] As Bcl‐2 is not incriminated in the epidermal proliferation or apoptotic resistance in psoriasis, the increased epidermal Bcl‐2 expression after calcipotriol therapy may be attributed to restoration of normal basal cell activity because Bcl‐2 expression may control the increased apoptosis induced by the treatment.
- p21: symbol CDKN1A; levels 0-1. [1] Cyclin-dependent kinase inhibitor 1  [2] the functions of p21 depend on its cellular localization. In the nucleus, p21 modulates the activity of transcription factors and serves as a negative cell-cycle regulator, whereas in the cytoplasm it is mainly involved in the regulation of apoptosis, DNA  epair and replication, and cell motility. Besides its role in the control of basal proliferation, p21 also acts to promote the differentiation of keratinocytes.
- CCND1: levels 0-1. G1/S-specific cyclin-D1
- IFNGR: levels 0-1; fixed. Interferon gamma receptor 1 Interferon gamma receptor 2
- STAT1: levels 0-1. Signal transducer and activator of transcription 1-alpha/beta
- IL36A: levels 0-1. [1] Interleukin-36 alpha  [2] TNF-α induces IL-36γ in psoriasis lesions, which in turn promote expression of AMP and chemokines recruiting neutrophils and Th17 cells, as well as interfere with terminal differentiation and cornification process of psoriatic epidermis
- IL17R: levels 0-1; fixed. Interleukin-17 Receptor A Interleukin-17 Receptor C
- CEBP: levels 0-1. CCAAT/enhancer-binding protein alpha
- IL19: levels 0-1. [1] Interleukin-19  [2,3] IL-17 also induces IL-19, a member of IL-20 family, which has mitogenic effects on keratinocytes themselves,
- IL22R: levels 0-1; fixed. Interleukin-22 receptor subunit alpha-1
- STAT3: levels 0-1. Signal transducer and activator of transcription 3
- SOCS3: levels 0-1. [1] Suppressor of cytokine signaling 3  [2] SOCS3 and SOCS1 mRNA and protein expression was substantially higher in IFN-γ/TNF-α-activated keratinocytes obtained from psoriatic patients compared with those isolated from healthy donors
- SOCS1: levels 0-1. [1] Suppressor of cytokine signaling 1  [2] SOCS3 and SOCS1 mRNA and protein expression was substantially higher in IFN-γ/TNF-α-activated keratinocytes obtained from psoriatic patients compared with those isolated from healthy donors  [3] The ectopic SOCS1 overexpression determines a reduced production of IFN-γ-dependent genes.  [4] However, the SOCS1 increased levels in psoriatic keratinocytes are not sufficient to completely inhibit the expression of proinflammatory genes.
- SIRT1: levels 0-1. NAD-dependent protein deacetylase sirtuin-1
- AA: levels 0-1. Arachidonic acid
- cPLA2a: levels 0-1. Cytosolic phospholipase A2
- PTGS2: symbol COX2; levels 0-1. Prostaglandin G/H synthase 2
- PGE2: levels 0-1. [1] Prostaglandin E2  [2] The proinflammatory properties of PGE2 may be balanced by its potential immunosuppressive effects. PGE2 inhibits T cell proliferation, lymphocyte chemotaxis, and interleukin-1 (IL-1) formation [35], [36], [37].  [3] PG signaling—especially the one mediated by PGE2 and PGI2—seems to be involved in the sustained inflammation that causes the transition to chronic inflammation by acting as “cytokine amplifiers”
- EP2: levels 0-1; fixed. Prostaglandin E2 receptor EP2 subtype
- EP4: levels 0-1; fixed. Prostaglandin E2 receptor EP4 subtype
- PGI2: levels 0-1. prostaglandin I2
- EGR1: levels 0-1. Early growth response protein 1
- ALOX5: levels 0-1. Polyunsaturated fatty acid 5-lipoxygenase  5-LOX activity is increased when keratinocytes differentiate   The low 5-LOX activity in epidermal keratinocytes indicates that these eicosanoids may be formed through transcellular pathways involving dermally infiltrating neutrophils, a consequence of the high concentration of the 12-HETE, a potent chemotactic eicosanoid highly prevalent in psoriatic skin.
- LTB4: levels 0-1. Leukotriene B4
- SP1: levels 0-1. Transcription factor Sp1
- ALOX12: levels 0-1. Polyunsaturated fatty acid lipoxygenase ALOX12
- HETE12: levels 0-1. 12(R)-HETE
- PPARD: levels 0-1. Peroxisome proliferator-activated receptor delta
- TRAF3IP2: levels 0-1. [1] E3 ubiquitin ligase TRAF3IP2  [2] We recently identified a novel IL-17A signaling cascade via the specific interaction of Act1 with TRAF4 to mediate MEKK3-dependent ERK5 activation that is critically important for keratinocyte proliferation and tumor formation (Wu et al., 2015).
- KRT1: levels 0-1. Keratin 1
- Filaggrin: symbol FLG; levels 0-1. Filaggrin
- CALML5: levels 0-1. Calmodulin-like protein 5
- CXCL3: levels 0-1. [1]C-X-C motif chemokine 3  [2] CXCR3 ligands attract Th1 cells
- IFNG: levels 0-1. Interferon gamma
- IL12: levels 0-1. Interleukin-12  IL-12 plays a major role in the development of T helper 1 (Th1) cell-mediated immune responses.
- TNFa: levels 0-1. Tumor necrosis factor  Tumor necrosis factor (TNF)-α and IL-1β can amplify Th17 cell differentiation but cannot substitute for TGF-β1 and IL-6.
- IL1B: levels 0-1. Interleukin-1 beta
- CCL2: levels 0-1. [1] Monocyte chemoattractant protein-1 (MCP-1/CCL2)  [2] DC and LC chemotaxis to the skin
- CCL5: levels 0-1. [1] C-C motif chemokine 5  [2] In various types of cells, RANTES production is markedly induced by tumour necrosis factor (TNF)-alpha and interferon (IFN)-gamma in combination.
- CCL20: levels 0-1. C-C motif chemokine 20
- CXCL1: levels 0-1. Growth-regulated alpha protein  Neutrophils chemoattractant
- CXCL2: levels 0-1. C-X-C motif chemokine 2  Monocytes and macrophages
- CXCL5: levels 0-1. C-X-C motif chemokine 5  Neutrophils
- EGFR: levels 0-1. Epidermal growth factor receptor
- VDR: levels 0-1; fixed. Vitamin D3 receptor
- EP2_g: levels 0-1
- EP4_g: levels 0-1
- S100A7: levels 0-1. Protein S100-A7
- S100A8: levels 0-1. Protein S100-A8
- S100A9: levels 0-1. Protein S100-A9
- DEFB4A: levels 0-1. Beta-defensin 4A
- HBEGF: levels 0-1. Proheparin-binding EGF-like growth factor
- CSF3: levels 0-1. Granulocyte colony-stimulating factor
- CCL7: levels 0-1. C-C motif chemokine 7  Attracts monocytes and eosinophils, but not neutrophils
- FOXO3: levels 0-1. Forkhead box protein O3
- IL23: levels 0-1. [1] Interleukin-23   [2] IL-23, the key cytokine in the survival and proliferation of Th17 cells
- EP1: levels 0-1; fixed. Prostaglandin E2 receptor EP1 subtype   EP receptors are G-protein coupled receptors of which four subtypes exist: EP1, EP2, EP3 and EP4. Each receptor is coupled to a different intracellular signaling pathway.
- EP3: levels 0-1; fixed. Prostaglandin E2 receptor EP3 subtype
- IFNAR: levels 0-1; fixed. Interferon alpha/beta receptor 1 [5]  Interferon alpha/beta receptor 2 [6]  Role in keratinocytes: PMID: 31619669 [1], PMID: 27369778 [2]  Role in psoriasis: PMID: 18648529 [3], PMID: 34790055 [4]
- JAK1: levels 0-1. Tyrosine-protein kinase JAK1 [1]  Role in keratinocytes: PMID:31972249 [2], PMID: 22226123 [3]  Role in psoriasis: PMID: 18648529 [4], PMID: 31972249 [5]
- TYK2: levels 0-1. Non-receptor tyrosine-protein kinase TYK2  Role in keratinocytes: PMID: 31356171 [2], PMID: 19758313 [3]  Role in psoriasis: PMID: 18648529 [4], PMID: 31972249 [5]
- STAT2: levels 0-1. Signal transducer and activator of transcription 2  Role in keratinocytes: PMID: 31619669 [2], PMID: 28472186 [3]  Role in psoriasis: PMID: 18648529 [4], PMID: 28472186 [5]
- ISGF3: levels 0-1. Complex of STAT1, STAT2 and IRF9:  Signal transducer and activator of transcription 1-alpha/beta Signal transducer and activator of transcription 2 Interferon regulatory factor 9  Role in keratinocytes [4, 5]  Role in psoriasis [4, 6]
- IRF9: levels 0-1. Interferon regulatory factor 9  Role in keratinocytes [2, 3]  Role in psoriasis [3, 4]
- ISG15: levels 0-1. Ubiquitin-like protein ISG15  Role in keratinocytes [2, 3]  Role in psoriasis [4, 5]
- IFI6: levels 0-1. Interferon alpha-inducible protein 6  Role in keratinocytes [2, 3]  Role in psoriasis [4]  IFI6 was found upregulated in the pathway enrichment analysis from the DEG analysis between group 1 and group 2
- IRF1: levels 0-1. Interferon regulatory factor 1  Role in keratinocytes [2, 3]  Role in psoriasis [4, 5]
- OAS2: levels 0-1. 2'-5'-oligoadenylate synthase 2  Role in keratinocytes [2, 3]  Role in psoriasis [2, 4]
- OASL: levels 0-1. 2'-5'-oligoadenylate synthase-like protein  Role in keratinocytes [2, 3]  Role in psoriasis [2, 4]
- MX1: levels 0-1. Interferon-induced GTP-binding protein Mx1  Role in keratinocytes [2, 3]  Role in psoriasis [2, 4]
- RSAD2: levels 0-1. Radical S-adenosyl methionine domain-containing protein 2  Role in keratinocytes [2, 3]  Role in psoriasis [4, 5]
- NLRP3: levels 0-1. The NLRP3 inflammasome complex consists of PYCARD, CASP1 and NLRP3:   Apoptosis-associated speck-like protein containing a CARD  Caspase-1  NACHT, LRR and PYD domains-containing protein 3  Role in keratinocytes [4, 5] Role in psoriasis [6, 7]
- CXCL11: levels 0-1. C-X-C motif chemokine 11  Target gene of IFN alpha/beta pathway  For the role in psoriasis and keratinocytes see PMID: 28472186
- IL1R1: levels 0-1; fixed. Interleukin-1 receptor type 1 [1]  Role in keratinocytes [2]  Role in psoriasis [3]
- MYD88: levels 0-1. Myeloid differentiation primary response protein MyD88 [1]  Role in keratinocytes [2, 3]  Role in psoriasis [4]
- IL1RAP: levels 0-1. Interleukin-1 receptor accessory protein [1]  Role in keratinocytes [2]  Role in psoriasis [3]
- IRAK1: levels 0-1. Interleukin-1 receptor-associated kinase 1 [1]  Role in keratinocytes and psoriasis [2]
- IRAK4: levels 0-1. Interleukin-1 receptor-associated kinase 4 [1]  Role in keratinocytes [2]  Role in psoriasis [3, 4]  Over the years, researchers have linked IRAK4 activity with inflammatory and immune conditions including arthritis, atherosclerosis, Alzheimer’s disease, gout, systemic lupus erythematosus, psoriasis and more [4].
- TOLLIP: levels 0-1. Toll-interacting protein [1]  Role in keratinocytes [2]  Role in psoriasis [3]
- PELI1: levels 0-1. E3 ubiquitin-protein ligase pellino homolog 1 [1]  Role in keratinocytes [2]  Role in psoriasis [3]
- BIRC3: levels 0-1. Baculoviral IAP repeat-containing protein 3 [1]  Role in keratinocytes [2]  Role in psoriasis [3]
- ICAM1: levels 0-1. Intercellular adhesion molecule 1 [1]  Role in psoriasis [2]  Role in keratinocytes [3, 4]
- S100A12: levels 0-1. Protein S100-A12 [1]  Role in psoriasis [2]  Role in keratinocytes [2, 3]
- NOS2: levels 0-1. Nitric oxide synthase, inducible [1]  Role in psoriasis and keratinocytes [2]
- KRT6: levels 0-1. KRT6 is a gene family, here focusing on KRT6A, KRT6B and KRT6C since they were upregulated in the DEG analysis.   KRT6A: Keratin, type II cytoskeletal 6A [1] KRT6B: Keratin, type II cytoskeletal 6B [2] KRT6C: Keratin, type II cytoskeletal 6C [3]   Role of KRT6 in psoriasis and keratinocytes [4]
- IL36R: levels 0-1; fixed. Interleukin-1 receptor-like 2. Receptor for interleukin-36 (IL36A, IL36B and IL36G). After binding to interleukin-36 associates with the coreceptor IL1RAP to form the interleukin-36 receptor complex which mediates interleukin-36-dependent activation of NF-kappa-B, MAPK and other pathways [1].  Role in keratinocytes and psoriasis [2, 3]
- DEFB3: levels 0-1. Beta-defensin 103 [1]  Role in psoriasis [2, 3]  Role in keratinocytes [2]
- CCL3: levels 0-1. C-C motif chemokine 3 [1]  Role in psoriasis [2]  Role in keratinocytes [3]
- S100A7A: levels 0-1. Protein S100-A7A [1]  Role in psoriasis [2, 3]  Role in keratinocytes [3, 4]  PMID: 29142248, sentence: From the analyses described above, we speculated that IL-17A and t-IL-36γ might cooperate in inducing the DEFB4A, IL36G, and S100A7A target genes. Indeed, we observed that IL-17A and t-IL-36γ activated these genes synergistically [4]
- LCN2: levels 0-1. Neutrophil gelatinase-associated lipocalin [1]  Role in psoriasis and keratinocytes [2]  PMID: 30224457, sentence: IL-36 contributes to skin inflammation by acting on KCs and immune cells. Interestingly, IL-36 can induce a subset of proinflammatory target genes similar to those induced by IL-17A in KCs, including CXCL8, IL23A, DEFB4, or LCN2 [2]
- IL6ST: levels 0-1. Interleukin-6 receptor subunit beta[1]  Role in keratinocytes [2, 3]   Role in psoriasis [4, 5]
- IL6R: levels 0-1; fixed. Interleukin-6 receptor subunit alpha [1]  Role in keratinocytes and psoriasis [2, 3]
- SHC1: levels 0-1. SHC-transforming protein 1 [1]  Role in keratinocytes [2, 3]  Role in psoriasis [4, 5]
- SRC: levels 0-1. Proto-oncogene tyrosine-protein kinase Src [1]  Role in keratinocytes and psoriasis [2, 3]
- BRAF: levels 0-1. Serine/threonine-protein kinase B-raf [1]  Role in keratinocytes [2, 3]  Role in psoriasis [4, 5]
- MEK1_2: levels 0-1. Complex of MEK1 (MAP2K1) and MEK2 (MAP2K2)  Dual specificity mitogen-activated protein kinase kinase 1 [1]  Dual specificity mitogen-activated protein kinase kinase 2 [2]  Role in keratinocytes [3, 4]  Role in psoriasis [5, 6]
- TIMP1: levels 0-1. Metalloproteinase inhibitor 1 [1]  Role in psoriasis [2, 3]  Role in keratinocytes [2, 4]  TIMP1 is a target gene of the IL6 pathway.  PMID: 16288749: Interestingly, TNFα and IL-6 induced TIMP-1 protein secretion more than 3- and 2-fold, respectively [5].